C2c-C2c:N1b+*-*+N1b:N1a+N2a-N1a+N2a
KEGG reaction class RC02749 (atom-type changes at the reaction centre, the different atoms and the matched atoms)

Substrate-product pairs:
* L-Arginine / Guanidinoacetate

Reactions:
* L-Arginine + Glycine <=> L-Ornithine + Guanidinoacetate (R00565)

Pathways:
* Arginine and proline metabolism (rn00330)
* Metabolic pathways (rn01100)

Orthologs:
* glycine amidinotransferase [EC:2.1.4.1] (K00613)
